EC 3.5.1.77: N-carbamoyl-D-amino-acid hydrolase (BRENDA) (part 1 of 3)
Reaction: an N-carbamoyl-D-amino acid + H2O = a D-amino acid + NH3 + CO2
Class: Hydrolases > Acting on carbon-nitrogen bonds, other than peptide bonds > In linear amides
Synonyms: Amidase, N-carbamoyl-D-amino acid, carbamoylase, D-N-alpha-Carbamoylase, D-NCAase, Dcase, DCase-M3, DCHase, N-carbamoyl D-amino acid amidohydrolase, N-Carbamoyl-D-amino acid amidase, N-carbamoyl-D-amino acid amidohydrolase, N-Carbamyl amino acid amidohydrolase, N-Carbamyl-D-amino acid amidohydrolase

Ogawa, J.; Shimizu, S.; Yamada, H. N-Carbamoyl-D-amino acid amidohydrolase from Comamonas sp. E222c. Purification and characterization (1993), Eur. J. Biochem., 212, 685-691.
Organisms: Comamonas sp., Comamonas sp. E222c
Substrates and products: N-carbamoyl-D-Ala + H2O -> D-Ala + NH3 + CO2 (23% of the activity with N-carbamoyl-D-Phe) [Comamonas sp., Comamonas sp. E222c]; N-carbamoyl-D-Leu + H2O -> D-Leu + NH3 + CO2 (28% of the activity with N-carbamoyl-D-Phe) [Comamonas sp., Comamonas sp. E222c]; N-carbamoyl-D-p-hydroxyphenylglycine + H2O -> D-p-hydroxyphenylglycine + NH3 + CO2 (47% of the activity with N-carbamoyl-D-Phe) [Comamonas sp.]; N-carbamoyl-D-Phe + H2O -> D-Phe + NH3 + CO2 [Comamonas sp., Comamonas sp. E222c]; N-carbamoyl-D-phenylglycine + H2O -> D-phenylglycine + NH3 + CO2 (24% of the activity with N-carbamoyl-D-Phe) [Comamonas sp.]; N-carbamoyl-D-Ser + H2O -> D-Ser + NH3 + CO2 (7% of the activity with N-carbamoyl-D-Phe) [Comamonas sp., Comamonas sp. E222c]; N-carbamoyl-D-Trp + H2O -> D-Trp + NH3 + CO2 (55% of the activity with N-carbamoyl-D-Phe) [Comamonas sp.]; N-carbamoyl-D-Val + H2O -> D-Val + NH3 + CO2 (10% of the activity with N-carbamoyl-D-Phe) [Comamonas sp., Comamonas sp. E222c]; N-Carbamoyl-DL-2-amino-n-butyric acid + H2O -> ? (14% of the activity with N-carbamoyl-D-Phe) [Comamonas sp.]; N-Carbamoyl-DL-Met + H2O -> ? (92% of the activity with N-carbamoyl-D-Phe) [Comamonas sp.]; N-Carbamoyl-DL-norleucine + H2O -> ? (92% of the activity with N-carbamoyl-D-Phe) [Comamonas sp.]; N-Carbamoyl-DL-norleucine + H2O -> ? (90% of the activity with N-carbamoyl-D-Phe) [Comamonas sp.]; N-Carbamoyl-DL-norvaline + H2O -> ? (6% of the activity with N-carbamoyl-D-Phe) [Comamonas sp.]; N-Carbamoyl-DL-Thr + H2O -> ? (3% of the activity with N-carbamoyl-D-Phe) [Comamonas sp.]
Metals and ions: Al3+ (slightly enhances activity to about 110% of the standard activity) [Comamonas sp.]; Fe2+ (slightly enhances activity to about 110% of the standard activity) [Comamonas sp.]; Fe3+ (slightly enhances activity to about 110% of the standard activity) [Comamonas sp.]; Pb2+ (slightly enhances activity to about 110% of the standard activity) [Comamonas sp.]; Sn2+ (slightly enhances activity to about 110% of the standard activity) [Comamonas sp.]
Inhibitors (-): 5,5'-dithiobis(2-nitrobenzoic acid) [Comamonas sp.]; Ag+ [Comamonas sp.]; Cd2+ [Comamonas sp.]; Co2+ [Comamonas sp.]; Cu2+ [Comamonas sp.]; D-Phe (5 mM, slight product inhibition, 12%) [Comamonas sp.]; Hg2+ [Comamonas sp.]; NEM [Comamonas sp.]; NH4+ (100 mM, 20% inhibition) [Comamonas sp.]; Ni2+ [Comamonas sp.]; PCMB [Comamonas sp.]; Zn2+ [Comamonas sp.]
KM: 1 mM for N-carbamoyl-D-Val [Comamonas sp.]; 3.6 mM for N-carbamoyl-D-Leu [Comamonas sp.]; 4.8 mM for N-Carbamoyl-DL-norleucine [Comamonas sp.]; 7.5 mM for N-Carbamoyl-DL-Met [Comamonas sp.]; 11.6 mM for N-carbamoyl-D-Ala [Comamonas sp.]; 13.1 mM for N-carbamoyl-D-p-hydroxyphenylglycine [Comamonas sp.]; 19.7 mM for N-carbamoyl-D-Phe [Comamonas sp.]; 23.7 mM for N-carbamoyl-D-Ser [Comamonas sp.]; 26.9 mM for N-Carbamoyl-D-phenylglycine [Comamonas sp.]
Specific activity: 0.34 µmol/min/mg [Comamonas sp.]
Subunits: x * 40000, SDS-PAGE [Comamonas sp.]; x * 40564, calculation from amino acid content [Comamonas sp.]
Molecular weight: 40000 Da (x * 40000, SDS-PAGE) [Comamonas sp.]; 40564 Da (x * 40564, calculation from amino acid content) [Comamonas sp.]; 117000 Da (gel filtration) [Comamonas sp.]
pH optimum: 8-9 (N-carbamoyl-D-Phe) [Comamonas sp.]
pH range: 5-11 (pH 5.0: about 40% of maximal activity, pH 11: about 25% of maximal activity) [Comamonas sp.]
Temperature optimum: 40 °C [Comamonas sp.]
Temperature range: 30-50 °C (30°C: about 50% of maximal activity, 50°C: about 55% of maximal activity) [Comamonas sp.]
pH stability: 7-9 (30°C, 20 min, stable) [Comamonas sp.]
Thermal stability: 40 °C (pH 7.0, 20 min, stable below) [Comamonas sp.]

Grifantini, R.; Pratesi, C.; Galli, G.; Grandi, G. Topological mapping of the cysteine residues of N-carbamoyl-D-amino-acid amidohydrolase and their role in enzymatic activity (1996), J. Biol. Chem., 271, 9326-9331.
Organisms: Agrobacterium tumefaciens, Agrobacterium tumefaciens NTRRL B11291
Substrates and products: N-carbamoyl-D-p-hydroxyphenylglycine + H2O -> D-p-hydroxyphenylglycine + NH3 + CO2 [Agrobacterium tumefaciens, Agrobacterium tumefaciens NTRRL B11291]
Inhibitors (-): iodoacetate [Agrobacterium tumefaciens]
Specific activity: 10.1 µmol/min/mg [Agrobacterium tumefaciens]
Variants: C172A (mutant enzyme Cys172Ala or Cys172Ser is completely inactive. Substitution of any of the other Cys has no effect on enzyme activity) [Agrobacterium tumefaciens]; C172S (mutant enzyme Cys172Ala or Cys172Ser is completely inactive. Substitution of any of the other Cys has no effect on enzyme activity) [Agrobacterium tumefaciens]
Subunits: dimer (2 * 32000, SDS-PAGE) [Agrobacterium tumefaciens]; dimer (2 * 34000, calculation from nucleotide sequence) [Agrobacterium tumefaciens]
Molecular weight: 32000 Da (2 * 32000, SDS-PAGE) [Agrobacterium tumefaciens]; 34000 Da (2 * 34000, calculation from nucleotide sequence) [Agrobacterium tumefaciens]; 67000 Da (gel filtration) [Agrobacterium tumefaciens]
Stability: stable in absence rather than in presence of 2-mercaptoethanol [Agrobacterium tumefaciens]
Storage: 4°C, phosphate buffer, progressive loss of activity [Agrobacterium tumefaciens]
Cloning: expression in Escherichia coli [Agrobacterium tumefaciens]
Application: synthesis (enzyme is used for the industrial production of D-amino acids) [Agrobacterium tumefaciens]

Nanba, H.; Ikenaka, Y.; Yamada, Y.; Yajima, K.; Takano, M.; Takahashi, S. Isolation of Agrobacterium sp. strain KNK712 that produces N-carbamyl-D-amino acid amidohydrolase, cloning of the gene for this enzyme, and properties of the enzyme (1998), Biosci. Biotechnol. Biochem., 62, 875-881.
Organisms: Agrobacterium sp., Agrobacterium sp. KNK712
Substrates and products: N-carbamoyl-D-Ala + H2O -> D-Ala + NH3 + CO2 (81% of the activity with N-carbamoyl-D-p-hydroxyphenylglycine) [Agrobacterium sp., Agrobacterium sp. KNK712]; N-carbamoyl-D-Asp + H2O -> D-Asp + NH3 + CO2 (81% of the activity with N-carbamoyl-D-p-hydroxyphenylglycine) [Agrobacterium sp.]; N-carbamoyl-D-Ile + H2O -> D-Ile + NH3 + CO2 (72% of the activity with N-carbamoyl-D-p-hydroxyphenylglycine) [Agrobacterium sp.]; N-carbamoyl-D-Leu + H2O -> D-Leu + NH3 + CO2 (as active as with N-carbamoyl-D-p-hydroxyphenylglycine) [Agrobacterium sp., Agrobacterium sp. KNK712]; N-carbamoyl-D-p-hydroxyphenylglycine + H2O -> D-p-hydroxyphenylglycine + NH3 + CO2 [Agrobacterium sp.]; N-carbamoyl-D-Phe + H2O -> D-Phe + NH3 + CO2 (53% of the activity with N-carbamoyl-D-p-hydroxyphenylglycine) [Agrobacterium sp., Agrobacterium sp. KNK712]; N-carbamoyl-D-phenylglycine + H2O -> D-phenylglycine + NH3 + CO2 (110% of the activity with N-carbamoyl-D-p-hydroxyphenylglycine) [Agrobacterium sp.]; N-carbamoyl-D-Ser + H2O -> D-Ser + NH3 + CO2 (55% of the activity with N-carbamoyl-D-p-hydroxyphenylglycine) [Agrobacterium sp., Agrobacterium sp. KNK712]; N-carbamoyl-D-Trp + H2O -> D-Trp + NH3 + CO2 (42% of the activity with N-carbamoyl-D-p-hydroxyphenylglycine) [Agrobacterium sp.]; N-carbamoyl-D-Val + H2O -> D-Val + NH3 + CO2 (38% of the activity with N-carbamoyl-D-p-hydroxyphenylglycine) [Agrobacterium sp., Agrobacterium sp. KNK712]; N-Carbamoyl-DL-2-amino-n-butyric acid + H2O -> ? (110% of the activity with N-carbamoyl-D-p-hydroxyphenylglycine) [Agrobacterium sp.]; N-Carbamoyl-DL-Met + H2O -> ? (160% of the activity with N-carbamoyl-D-p-hydroxyphenylglycine) [Agrobacterium sp.]; N-Carbamoyl-DL-norleucine + H2O -> ? (105% of the activity with N-carbamoyl-D-p-hydroxyphenylglycine) [Agrobacterium sp.]; N-Carbamoyl-DL-norvaline + H2O -> ? (76% of the activity with N-carbamoyl-D-p-hydroxyphenylglycine) [Agrobacterium sp.]; N-Carbamoyl-DL-Thr + H2O -> ? (27% of the activity with N-carbamoyl-D-p-hydroxyphenylglycine) [Agrobacterium sp.]; N-Carbamoyl-Gly + H2O -> Gly + NH3 + CO2 (12% of the activity with N-carbamoyl-D-p-hydroxyphenylglycine) [Agrobacterium sp.]
Inhibitors (-): Ag+ [Agrobacterium sp.]; Cu2+ [Agrobacterium sp.]; Hg2+ [Agrobacterium sp.]; NH4+ [Agrobacterium sp.]
Subunits: dimer (2 * 34285, calculation from nucleotide sequence) [Agrobacterium sp.]
Molecular weight: 34285 Da (2 * 34285, calculation from nucleotide sequence) [Agrobacterium sp.]
pH optimum: 7 [Agrobacterium sp.]
pH range: 6-8.2 (pH 6.0: about 50% of maximal activity, pH 8.2: about 65% loss of maximal activity) [Agrobacterium sp.]
Temperature optimum: 65 °C [Agrobacterium sp.]
Temperature range: 40-70 °C (40°C: about 50% of maximal activity, 70°C: about 70% of maximal activity) [Agrobacterium sp.]
pH stability: 7 (40°C, 5 h, stable) [Agrobacterium sp.]
Thermal stability: 55 °C (pH 7.0, 10 min, stable) [Agrobacterium sp.]; 60 °C (pH 7.0, 10 min, about 25% loss of activity) [Agrobacterium sp.]; 65 °C (pH 7.0, 10 min, complete loss of activity) [Agrobacterium sp.]
Cloning: expression in Escherichia coli [Agrobacterium sp.]
Application: synthesis (the enzyme is suitable for use in the production of D-amino acids) [Agrobacterium sp.]

Ogawa, J.; Chung, M.C.M.; Hida, S.; Yamada, H.; Shimizu, S. Thermostable N-carbamoyl-D-amino acid amidohydrolase: screening, purification and characterization (1994), J. Biotechnol., 38, 11-19.
Organisms: Blastobacter sp.
Substrates and products: DL-5-(p-Hydroxyphenyl)hydantoin + H2O -> ?; the enzyme does not hydrolyze beta-ureidopropionate; N-carbamoyl-D-Ala + H2O -> D-Ala + NH3 + CO2 (29% of the activity with N-carbamoyl-D-Phe); N-carbamoyl-D-Leu + H2O -> D-Leu + NH3 + CO2 (23% of the activity with N-carbamoyl-D-Phe); N-carbamoyl-D-norleucine + H2O -> D-norleucine + NH3 + CO2; N-carbamoyl-D-p-hydroxyphenylglycine + H2O -> D-p-hydroxyphenylglycine + NH3 + CO2 (132% of the activity with N-carbamoyl-D-Phe); N-carbamoyl-D-Phe + H2O -> D-Phe + NH3 + CO2; N-carbamoyl-D-phenylglycine + H2O -> D-phenylglycine + NH3 + CO2 (170% of the activity with N-carbamoyl-D-Phe); N-carbamoyl-D-Ser + H2O -> D-Ser + NH3 + CO2 (10% of the activity with N-carbamoyl-D-Phe); N-carbamoyl-D-Trp + H2O -> D-Trp + NH3 + CO2 (18% of the activity with N-carbamoyl-D-Phe); N-carbamoyl-D-Val + H2O -> D-Val + NH3 + CO2 (55% of the activity with N-carbamoyl-D-Phe); N-Carbamoyl-DL-2-amino-n-butyric acid + H2O -> ? (48% of the activity with N-carbamoyl-D-Phe); N-Carbamoyl-DL-Met + H2O -> ? (84% of the activity with N-carbamoyl-D-Phe); N-Carbamoyl-DL-norleucine + H2O -> ?; N-Carbamoyl-DL-norvaline + H2O -> ? (26% of the activity with N-carbamoyl-D-Phe); N-Carbamoyl-DL-Thr + H2O -> ? (18% of the activity with N-carbamoyl-D-Phe)
Inhibitors (-): 5,5'-dithiobis(2-nitrobenzoic acid); Ag+; Cd2+; Co2+; Cu2+; D-Phe; Hg2+; N-carbamoyl-D-Phe; NaAsO2; NEM; NH4+; PCMB; Zn2+
KM: 0.36 mM for N-carbamoyl-D-Leu; 0.41 mM for N-carbamoyl-D-Val; 0.5 mM for N-carbamoyl-D-Phe; 0.71 mM for N-Carbamoyl-DL-Met; 0.79 mM for N-carbamoyl-D-norleucine; 0.88 mM for N-Carbamoyl-D-phenylglycine; 1.7 mM for N-carbamoyl-D-p-hydroxyphenylglycine; 2.4 mM for N-carbamoyl-D-Ser; 4 mM for N-carbamoyl-D-Ala
Subunits: trimer (3 * 40000, SDS-PAGE)
Molecular weight: 40000 Da (3 * 40000, SDS-PAGE); 111000-120000 Da (gel filtration)
Temperature optimum: 55 °C
Temperature range: 30-60 °C (30°C: about 35% of maximal activity, 20°C: about 20% of maximal activity)
Thermal stability: 40 °C (pH 6.0-9.0, 40 min, less than 10% loss of activity); 50 °C (1 h, stable up to); 55 °C (1 h, 25% loss of activity)

Ikenaka, Y.; Nanba, H.; Yajima, K.; Yamada, Y.; Takano, M.; Takahashi, S. Relationship between an increase in thermostability and amino acid substitution in N-carbamyl-D-amino acid amidohydrolase (1998), Biosci. Biotechnol. Biochem., 62, 1672-1675.
Organisms: Agrobacterium sp.
Protein: wild type and mutant enzymes
Variants: H57L (mutant Val236Ala shows a 10°C increase in thermostability compared to the wild type enzyme. The following mutant enzymes show increased thermostability: His57Leu, Pro203Asn, Pro203Glu, Pro203Ala, Pro203Ile, Pro203His, Pro203Thr, Val236Thr, Val236Ser); P203A (mutant Val236Ala shows a 10°C increase in thermostability compared to the wild type enzyme. The following mutant enzymes show increased thermostability: His57Leu, Pro203Asn, Pro203Glu, Pro203Ala, Pro203Ile, Pro203His, Pro203Thr, Val236Thr, Val236Ser); P203H (mutant Val236Ala shows a 10°C increase in thermostability compared to the wild type enzyme. The following mutant enzymes show increased thermostability: His57Leu, Pro203Asn, Pro203Glu, Pro203Ala, Pro203Ile, Pro203His, Pro203Thr, Val236Thr, Val236Ser); P203I (mutant Val236Ala shows a 10°C increase in thermostability compared to the wild type enzyme. The following mutant enzymes show increased thermostability: His57Leu, Pro203Asn, Pro203Glu, Pro203Ala, Pro203Ile, Pro203His, Pro203Thr, Val236Thr, Val236Ser); P203N (mutant Val236Ala shows a 10°C increase in thermostability compared to the wild type enzyme. The following mutant enzymes show increased thermostability: His57Leu, Pro203Asn, Pro203Glu, Pro203Ala, Pro203Ile, Pro203His, Pro203Thr, Val236Thr, Val236Ser); P203T (mutant Val236Ala shows a 10°C increase in thermostability compared to the wild type enzyme. The following mutant enzymes show increased thermostability: His57Leu, Pro203Asn, Pro203Glu, Pro203Ala, Pro203Ile, Pro203His, Pro203Thr, Val236Thr, Val236Ser); V236A (mutant Val236Ala shows a 10°C increase in thermostability compared to the wild type enzyme. The following mutant enzymes show increased thermostability: His57Leu, Pro203Asn, Pro203Glu, Pro203Ala, Pro203Ile, Pro203His, Pro203Thr, Val236Thr, Val236Ser); V236S (mutant Val236Ala shows a 10°C increase in thermostability compared to the wild type enzyme. The following mutant enzymes show increased thermostability: His57Leu, Pro203Asn, Pro203Glu, Pro203Ala, Pro203Ile, Pro203His, Pro203Thr, Val236Thr, Val236Ser); V236T (mutant Val236Ala shows a 10°C increase in thermostability compared to the wild type enzyme. The following mutant enzymes show increased thermostability: His57Leu, Pro203Asn, Pro203Glu, Pro203Ala, Pro203Ile, Pro203His, Pro203Thr, Val236Thr, Val236Ser)

Ikenaka, Y.; Nanba, H.; Yajima, K.; Yamada, Y.; Takano, M.; Takahashi, S. Increase in thermostability of N-carbamyl-D-amino acid amidohydrolase on amino acid substitutions (1998), Biosci. Biotechnol. Biochem., 62, 1668-1671.
Organisms: Agrobacterium sp., Agrobacterium sp. KNK712
Variants: H57Y (mutant enzymes His57Tyr, Pro203Leu or Pro203Ser show an improved thermostability by about 5°C compared with those of the wild type enzyme) [Agrobacterium sp.]; P203L (mutant enzymes His57Tyr, Pro203Leu or Pro203Ser show an improved thermostability by about 5°C compared with those of the wild type enzyme) [Agrobacterium sp.]; P203S (mutant enzymes His57Tyr, Pro203Leu or Pro203Ser show an improved thermostability by about 5°C compared with those of the wild type enzyme) [Agrobacterium sp.]

Nanba, H.; Ikenaka, Y.; Yamada, Y.; Yajima, K.; Takano, M.; Ohkubo, K.; Hiraishi, Y.; Yamada, K.; Takahashi, S. Immobilization of N-carbamyl-D-amino acid amidohydrolase (1998), Biosci. Biotechnol. Biochem., 62, 1839-1844.
Organisms: Agrobacterium sp., Agrobacterium sp. KNK712, Pseudomonas sp.
Protein: expressed in Escherichia coli [Agrobacterium sp.]; strain KNK003A and strain KNK505 [Pseudomonas sp.]
pH stability: 7 (immobilized enzyme is most stable at pH 7.0) [Agrobacterium sp.]
Stability: high thermal stability and high stability in repeated batch reactions of the immobilized enzyme [Pseudomonas sp.]; immobilized enzyme is most stable at pH 7.0 [Agrobacterium sp.]; immobilized enzyme is stabilized by dithiothreitol, L-Cys, cysteamine, and sodium hydrosulfite. After 14times repeated reactions, the remaining activity of the immobilized enzyme cross-linked with 0.1% and 0.2% of glutaraldehyde, and 0.2% of the glutaraldehyde with dithiothreitol in the reaction mixture is 12%, 18%, and 63% respectively [Agrobacterium sp.]

Louwrier, A.; Knowles, C.J. The purification and characterization of a novel D(-)-specific carbamoylase enzyme from an Agrobacterium sp. (1996), Enzyme Microb. Technol., 19, 562-571.
Organisms: Agrobacterium sp.
Substrates and products: strictly D-specific; N-carbamoyl-D-p-hydroxyphenylglycine + H2O -> D-p-hydroxyphenylglycine + NH3 + CO2; N-carbamoyl-D-phenylglycine + H2O -> D-phenylglycine + NH3 + CO2; N-carbamoyl-D-Tyr + H2O -> D-Tyr + NH3 + CO2; N-carbamoyl-D-Val + H2O -> D-Val + NH3 + CO2; N-Carbamoyl-DL-Met + H2O -> ?
Metals and ions: no metal ion requirement
Inhibitors (-): Ba2+; Ca2+; Co2+; Cu2+; Fe2+; iodoacetamide; iodoacetate; K+; Li+; Mg2+ (100 nM); Na+; NEM; NH4+; Ni2+; Zn2+
KM: 0.82 mM for N-carbamoyl-D-p-hydroxyphenylglycine
Specific activity: 30 µmol/min/mg
Subunits: dimer (2 * 38100, SDS-PAGE)
Molecular weight: 38100 Da (2 * 38100, SDS-PAGE); 84000 Da (gel filtration)
pH optimum: 7.3-7.4
pH range: 6.2-8.7 (pH 6.2: about 45% of maximal activity, pH 8.7: about 35% of maximal activity)
Temperature optimum: 70 °C

Olivieri, R.; Fascetti, E.; Angelini, L.; Degen, L. Enzymatic conversion of N-carbamoyl-D-amino acids to D-amino acids (1979), Enzyme Microb. Technol., 1, 201-204.
Organisms: Agrobacterium tumefaciens, Agrobacterium tumefaciens NTRRL B11291
Substrates and products: no activity with N-acetyl-D-amino acids or N-carbamoyl-L-amino acids as substrate [Agrobacterium tumefaciens, Agrobacterium tumefaciens NTRRL B11291]; N-carbamoyl-D-Ala + H2O -> D-Ala + NH3 + CO2 (63% of the activity with N-carbamoyl-D-phenylglycine) [Agrobacterium tumefaciens, Agrobacterium tumefaciens NTRRL B11291]; N-carbamoyl-D-Glu + H2O -> D-Glu + NH3 + CO2 (19% of the activity with N-carbamoyl-D-phenylglycine) [Agrobacterium tumefaciens]; N-Carbamoyl-D-p-chloro-D-phenylglycine + H2O -> D-p-Chloro-D-phenylglycine + NH3 + CO2 (78% of the activity with N-carbamoyl-D-phenylglycine) [Agrobacterium tumefaciens]; N-carbamoyl-D-p-hydroxyphenylglycine + H2O -> D-p-hydroxyphenylglycine + NH3 + CO2 (98% of the activity with N-carbamoyl-D-phenylglycine) [Agrobacterium tumefaciens]; N-carbamoyl-D-p-methoxy-D-phenylglycine + H2O -> D-p-methoxy-D-phenylglycine + NH3 + CO2 (62% of the activity with N-carbamoyl-D-phenylglycine) [Agrobacterium tumefaciens]; N-carbamoyl-D-Phe + H2O -> D-Phe + NH3 + CO2 (62% of the activity with N-carbamoyl-D-phenylglycine) [Agrobacterium tumefaciens, Agrobacterium tumefaciens NTRRL B11291]; N-carbamoyl-D-phenylglycine + H2O -> D-phenylglycine + NH3 + CO2 [Agrobacterium tumefaciens, Agrobacterium tumefaciens NTRRL B11291]; N-carbamoyl-D-Val + H2O -> D-Val + NH3 + CO2 (42% of the activity with N-carbamoyl-D-phenylglycine) [Agrobacterium tumefaciens, Agrobacterium tumefaciens NTRRL B11291]
Inhibitors (-): PCMB [Agrobacterium tumefaciens]
KM: 1.3 mM for N-Carbamoyl-D-phenylglycine [Agrobacterium tumefaciens]
pH optimum: 7 [Agrobacterium tumefaciens]
pH range: 5.5-10.7 (about 70% of maximal activity at pH 5.5 and pH 10.7) [Agrobacterium tumefaciens]
Temperature optimum: 60 °C [Agrobacterium tumefaciens]
Temperature range: 30-70 °C (30°C: about 25% of maximal activity, 30°C: about 30% of maximal activity) [Agrobacterium tumefaciens]
Thermal stability: 40 °C (stable for at least 24 h) [Agrobacterium tumefaciens]

Kim, G.J.; Kim, H.S. Optimization of the enzymatic synthesis of D-p-hydroxyphenylglycine from DL-5-substituted hydantoin using D-hydantoinase and N-carbamoylase (1995), Enzyme Microb. Technol., 17, 63-67.
Organisms: Agrobacterium sp., Agrobacterium sp. 1-671
Inhibitors (-): Co2+ [Agrobacterium sp.]; NH4+ [Agrobacterium sp.]; Ni2+ [Agrobacterium sp.]; Zn2+ [Agrobacterium sp.]
pH optimum: 7 [Agrobacterium sp.]
Temperature optimum: 50 °C [Agrobacterium sp.]
Temperature range: 25-60 °C (about 50% of maximal activity at 25°C and 60°C) [Agrobacterium sp.]
Purification: partial [Agrobacterium sp.]

Hsu, W.H.; Chien, F.T.; Hsu, C.L.; Wang, T.C.; Yuan, H.S.; Wang, W.C. Expression, crystallization and preliminary x-ray diffraction studies of N-carbamyl-D-amino-acid amidohydrolase from Agrobacterium radiobacter (1999), Acta Crystallogr. Sect. D, D55, 694-695.
Organisms: Agrobacterium tumefaciens, Agrobacterium tumefaciens CCRC 14924
Protein: CCRC 14924 [Agrobacterium tumefaciens, Agrobacterium tumefaciens CCRC 14924]
Substrates and products: N-carbamoyl-D-p-hydroxyphenylglycine + H2O -> D-p-hydroxyphenylglycine + NH3 + CO2 [Agrobacterium tumefaciens, Agrobacterium tumefaciens CCRC 14924]
KM: 19 mM for N-carbamoyl-D-p-hydroxyphenylglycine [Agrobacterium tumefaciens]
Source tissue: culture medium [Agrobacterium tumefaciens]
Subunits: x * 36000, SDS-PAGE [Agrobacterium tumefaciens]
Molecular weight: 36000 Da (x * 36000, SDS-PAGE) [Agrobacterium tumefaciens]
Crystal structure: hanging-drop vapour diffusion method using lithium sulfate as precipitant. It crystallizes in space group P2(1) with unit-cell parameters a = 69.8 A, b = 67.9 A and c = 137.8 A and beta = 96.4°. There are 4 molecules per asymmetric unit [Agrobacterium tumefaciens]

Chien, H.C.R.; Hsu, C.L.; Hu, H.Y.; Wang, W.C.; Hsu, W.H. Enhancing oxidative resistance of Agrobacterium radiobacter N-carbamoyl D-amino acid amidohydrolase by engineering solvent-accessible methionine residues (2002), Biochem. Biophys. Res. Commun., 297, 282-287.
Organisms: Agrobacterium tumefaciens
Substrates and products: N-carbamoyl-D-p-hydroxyphenylglycine + H2O -> D-p-hydroxyphenylglycine + NH3 + CO2
Variants: M167L/M169L (residual activity after treatment with 0.5 mM H2O2 for 15 min is 37% for mutant enzyme, compared to 21% for wild-type enzyme); M184L (residual activity after treatment with 0.5 mM H2O2 for 15 min is 57% for mutant enzyme, compared to 21% for wild-type enzyme); M220L (residual activity after treatment with 0.5 mM H2O2 for 15 min is 62% for mutant enzyme, compared to 21% for wild-type enzyme); M239L (mutant enzyme is stable after treatment with 0.5 mM H2O2 for 15 min compared to 79% loss of wild-type activity); M239L/M244L (mutant enzyme is stable after treatment with 0.5 mM H2O2 for 15 min compared to 79% loss of wild-type activity); M244L (mutant enzyme is stable after treatment with 0.5 mM H2O2 for 15 min compared to 79% loss of wild-type activity); M31L (residual activity after treatment with 0.5 mM H2O2 for 15 min is 8% for mutant enzyme, compared to 21% for wild-type enzyme); M5L (residual activity after treatment with 0.5 mM H2O2 for 15 min is 51% for mutant enzyme, compared to 21% for wild-type enzyme); M73L (residual activity after treatment with 0.5 mM H2O2 for 15 min is 84% for mutant enzyme, compared to 21% for wild-type enzyme)
Oxidation stability: residual activity after treatment with 0.5 mM H2O2 for 15 min is 21% for wild-type enzyme, 51% for mutant enzyme M5L, 8% for mutant enzyme M31L, 84% for mutant enzyme M73L, 37% for mutant enzyme M167L/M169L, 57% for mutant enzymeM184L, 62% for mutant enzyme M220L. The mutant enzymes M239L, M244L and M239L/M244L are stable to treatment with 0.5 mM H2O2 for 15 min
Cloning: expression in Escherichia coli
Names used: D-NCAase

Chen, C.Y.; Chiu, W.C.; Liu, J.S.; Hsu, W.H.; Wang, W.C. Structural basis for catalysis and substrate specificity of Agrobacterium radiobacter N-carbamoyl-D-amino acid amidohydrolase (2003), J. Biol. Chem., 278, 26194-26201.
Organisms: Agrobacterium tumefaciens
Substrates and products: N-carbamoyl-D-p-hydroxyphenylglycine + H2O -> D-p-hydroxyphenylglycine + NH3 + CO2
KM: 0.52 mM for N-carbamoyl-D-p-hydroxyphenylglycine (pH 7.0, 37°C, mutant enzyme N173A); 1.3 mM for N-carbamoyl-D-p-hydroxyphenylglycine (pH 7.0, 37°C, wild-type enzyme); 3.2 mM for N-carbamoyl-D-p-hydroxyphenylglycine (pH 7.0, 37°C, mutant enzyme R175K); 5.4 mM for N-carbamoyl-D-p-hydroxyphenylglycine (pH 7.0, 37°C, mutant enzyme R176K)
Variants: C172A (inactive mutant enzyme); C172S (less than 0.1% of the wild-type enzyme); N173A (KM-value for N-carbamoyl-D-p-hydroxyphenylglycine is 40% of the wild-type value. The ratio of turnover number to Km-value for N-carbamoyl-D-p-hydroxyphenylglycine is 5.5fold lower than wild-type ratio. Tm is 68°C compared to 63° for wild-type enzyme); R175A (inactive mutant enzyme); R175K (KM-value for N-carbamoyl-D-p-hydroxyphenylglycine is 2.5fold higher than the wild-type value. The ratio of turnover number to Km-value for N-carbamoyl-D-p-hydroxyphenylglycine is 4706fold lower than wild-type ratio. Tm is 65°C compared to 63° for wild-type enzyme); R176A (inactive mutant enzyme); R176K (KM-value for N-carbamoyl-D-p-hydroxyphenylglycine is 4.2fold higher than the wild-type value. The ratio of turnover number to Km-value for N-carbamoyl-D-p-hydroxyphenylglycine is 364fold lower than wild-type ratio. Tm is 65°C compared to 63° for wild-type enzyme)
Subunits: x * 36000, wild-type enzyme and mutant enzymes C172S, C172A, R175A, R175K, R176A, R176K and N173A
Molecular weight: 36000 Da (x * 36000, wild-type enzyme and mutant enzymes C172S, C172A, R175A, R175K, R176A, R176K and N173A)
Crystal structure: hanging drop vapor-diffusion method. Crystal structure of mutant enzymes C172A, C172S, R175A, N173A and the complexes of mutant enzymes R175A and N173A with the substrate N-carbamoyl-D-p-hydroxyphenylglycine

Wang, W.C.; Hsu, W.H.; Chien, F.T.; Chen, C.Y. Crystal structure and site-directed mutagenesis studies of N-carbamoyl-D-amino-acid amidohydrolase from Agrobacterium radiobacter reveals a homotetramer and insight into a catalytic cleft (2001), J. Mol. Biol., 306, 251-261.
Organisms: Agrobacterium tumefaciens
Variants: H129A (inactive mutant enzyme); H129N (inactive mutant enzyme); H129R (inactive mutant enzyme); H144A (5% of the activity of wild-type enzyme); H215A (17% of the activity of wild-type enzyme)
Crystal structure: hanging-drop vapor-diffusion method, crystals belong to space group P2(1) with unit cell dimensions a = 70.23 A, b = 67.53 A, c = 137.48 A and beta = 96.12°. There are 4 molecules per asymmetric unit

Oh, K.H.; Nam, S.H.; Kim, H.S. Improvement of oxidative and thermostability of N-carbamyl-D-amino acid amidohydrolase by directed evolution (2002), Protein Eng., 15, 689-695.
Organisms: Agrobacterium tumefaciens, Agrobacterium tumefaciens NRRL B11291
Protein: NRRL B11291 [Agrobacterium tumefaciens, Agrobacterium tumefaciens NRRL B11291]
Substrates and products: N-carbamoyl-D-p-hydroxyphenylglycine + H2O -> D-p-hydroxyphenylglycine + NH3 + CO2 [Agrobacterium tumefaciens, Agrobacterium tumefaciens NRRL B11291]
KM: 1.1 mM for N-carbamoyl-D-p-hydroxyphenylglycine (pH 7.0, 40°C, wild-type enzyme) [Agrobacterium tumefaciens]; 1.1 mM for N-carbamoyl-D-p-hydroxyphenylglycine (pH 7.0, 40°C,mutant enzyme Q23L/V40A/H58Y/G75S/M184L/T262A) [Agrobacterium tumefaciens]; 2.4 mM for N-carbamoyl-D-p-hydroxyphenylglycine (pH 7.0, 40°C, mutant enzyme M184L, T262A) [Agrobacterium tumefaciens]
kcat: 6.9 s-1 for N-carbamoyl-D-p-hydroxyphenylglycine (pH 7.0, 40°C, mutant enzyme Q23L/V40A/H58Y/G75S/M184L/T262A) [Agrobacterium tumefaciens]; 9.5 s-1 for N-carbamoyl-D-p-hydroxyphenylglycine (pH 7.0, 40°C, wild-type enzyme) [Agrobacterium tumefaciens]; 12.3 s-1 for N-carbamoyl-D-p-hydroxyphenylglycine (pH 7.0, 40°C, mutant enzyme M184L, T262A) [Agrobacterium tumefaciens]
Variants: G75S (96% loss of activity of mutant enzyme M184L after 30 min at 70°C, compared to 90% loss of wild-type enzyme. Residual activity after incubation with 0.2 mM H2O2 for 30 min at 25°C is 42.5% compared to 5% for the wild-type enzyme) [Agrobacterium tumefaciens]; H58Y (80% loss of activity of mutant enzyme M184L after 30 min at 70°C, compared to 90% loss of wild-type enzyme. Residual activity after incubation with 0.2 mM H2O2 for 30 min at 25°C is 20.6% compared to 5% for the wild-type enzyme) [Agrobacterium tumefaciens]; M184L (80% loss of activity of mutant enzyme M184L after 30 min at 70°C, compared to 90% loss of wild-type enzyme. Residual activity after incubation with 0.2 mM H2O2 for 30 min at 25°C is 20% compared to 5% for the wild-type enzyme) [Agrobacterium tumefaciens]; M184L/T262A (46% loss of activity of mutant enzyme M184L after 30 min at 70°C, compared to 90% loss of wild-type enzyme. Residual activity after incubation with 0.2 mM H2O2 for 30 min at 25°C is 54.8% compared to 5% for the wild-type enzyme. The ratio of turnover number to Km-value for N-carbamoyl-D-p-hydroxyphenylglycine is 58.6% of the wild-type ratio) [Agrobacterium tumefaciens]; Q23L (81% loss of activity of mutant enzyme M184L after 30 min at 70°C, compared to 90% loss of wild-type enzyme. Residual activity after incubation with 0.2 mM H2O2 for 30 min at 25°C is 63.9% compared to 5% for the wild-type enzyme) [Agrobacterium tumefaciens]; Q23L/V40A/H58Y/G75S/M184L/T262A (mutant enzyme with improved oxidative and thermostability, 79.3% loss of activity of mutant enzyme M184L after 30 min at 70°C, compared to 90% loss of wild-type enzyme. The ratio of turnover number to Km-value for N-carbamoyl-D-p-hydroxyphenylglycine is 72.4% of the wild-type ratio) [Agrobacterium tumefaciens]; T262A (49% loss of activity of mutant enzyme M184L after 30 min at 70°C, compared to 90% loss of wild-type enzyme. Residual activity after incubation with 0.2 mM H2O2 for 30 min at 25°C is 40.9% compared to 5% for the wild-type enzyme) [Agrobacterium tumefaciens]; V40A (93% loss of activity of mutant enzyme M184L after 30 min at 70°C, compared to 90% loss of wild-type enzyme. Residual activity after incubation with 0.2 mM H2O2 for 30 min at 25°C is 20.6% compared to 5% for the wild-type enzyme) [Agrobacterium tumefaciens]
Thermal stability: 70 °C (30 min, 90% loss of wild-type activity, 80% loss of activity of mutant enzyme M184L, 49% loss of activity of mutant enzyme T262A, 46% loss of activity of mutant enzyme M184L/T262A 81% loss of activity of mutant enzyme Q23L, 93% loss of activity of mutant enzyme V40A, 80% loss of activity of mutant enzyme H58Y, 96% loss of activity of mutant enzyme G75S, 21% loss of activity of mutant enzyme Q23L/V40A/H58Y/G75S/M184L/T262A) [Agrobacterium tumefaciens]; 73 °C (30 min, mutant enzyme Q23L/V40A/H58Y/G75S/M184L/T262A, 50% loss of activity) [Agrobacterium tumefaciens]
Oxidation stability: residual activity after incubation with 0.2 mM hydrogen peroxide for 30 min at 25°C is 5% for the wild-type enzyme, 20% for mutant enzyme M184L, 40.9% for mutant enzyme T262A, 54.8% for mutant enzyme M184L/T262A, 63.9% for mutant enzyme Q23L, 20.6% for mutant enzymes V40A and H58Y, 42.5% for mutant enzyme G75S, 79.3% for mutant enzyme Q23L/V40A/H58Y/G75S/M184L/T262A [Agrobacterium tumefaciens]